Pathway: AMP biosynthesis via de novo pathway
Organism: Kocuria rhizophila (strain ATCC 9341 / DSM 348 / NBRC 103217 / DC2201)

Class: Purine metabolism

Sub-pathway: AMP from IMP
Step 1 of 2: Adenylosuccinate synthetase, gene purA (KRH_02020), UniProt B2GL12, EC 6.3.4.4
  IMP + L-aspartate + GTP = N(6)-(1,2-dicarboxyethyl)-AMP + GDP + phosphate + 2 H(+) [RHEA:15753]
  Cofactors: Mg(2+)
  Location: Cytoplasm
  Function: Plays an important role in the de novo pathway of purine nucleotide biosynthesis. Catalyzes the first committed step in the biosynthesis of AMP from IMP.
  Evidence for the pathway: by sequence model
